Regulon: NrtR regulon
Species: Lactobacillus delbrueckii subsp. bulgaricus ATCC BAA-365
Database: RegPrecise 3
Biological process: NAD biosynthesis
Effector: Adenosine diphosphate ribose
Regulator family: NrtR
Regulator locus tag: LBUL_0282
Regulog: NrtR - Lactobacillaceae
Regulator type: Transcription factor
Size: 1 genes in 1 operons
Method: comparative genomics reconstruction; positions are relative to the first gene's start codon

Regulated operons:
- pncA. Site: TTTAGGTAAGTTATACTTTTA at -55 (score 6). Genes: pncA (LBUL_0279): Nicotinamidase (EC 3.5.1.19).
